SLC51 family of steroid-derived molecule transporters
Class: transporter

Members:
- Organic solute transporter subunit α: SLC51A (solute carrier family 51 member A)
- Organic solute transporter subunit β: SLC51B (SLC51 subunit beta)